MNXR145011: geranylgeranyl-diphosphate:isopentenyl-diphosphate transtransferase

Reaction: diphosphate + (2E,6E,10E,14E)-geranylfarnesyl diphosphate = (2E,6E,10E)-geranylgeranyl diphosphate + isopentenyl diphosphate
Mass and charge balanced.
EC numbers: 2.5.1.81 (geranylfarnesyl diphosphate synthase)

The same reaction in each source database:
- KEGG R07475 (geranylgeranyl-diphosphate:isopentenyl-diphosphate transtransferase): Geranylgeranyl diphosphate + Isopentenyl diphosphate <=> all-trans-Pentaprenyl diphosphate + Diphosphate
- MetaCyc RXN-8813: 3-methylbut-3-en-1-yl diphosphate + geranylgeranyl diphosphate => all-trans-pentaprenyl diphosphate + diphosphate
- Rhea 25694: isopentenyl diphosphate + (2E,6E,10E)-geranylgeranyl diphosphate = (2E,6E,10E,14E)-geranylfarnesyl diphosphate + diphosphate
- ModelSEED rxn05287 (geranylgeranyl-diphosphate:isopentenyl-diphosphate transtransferase; (all-E) geranylfarnesyl diphosphate synthase; FGPP synthase; Fgs; GFPS; R07475; geranylfarnesyl diphosphate synthase; geranylgeranyl-diphosphate:isopentenyl-diphosphate transtransferase (adding 1 isopentenyl unit); geranylgeranyltranstransferase; trans-pentaprenyltransferase): Isopentenyldiphosphate + Geranylgeranyl diphosphate = PPi + H+ + pendp
- ModelSEED rxn28048 (geranylfarnesyl diphosphate synthase; (all-E) geranylfarnesyl diphosphate synthase; FGPP synthase; Fgs; GFPS; RXN-8813.d; geranylgeranyl-diphosphate:isopentenyl-diphosphate transtransferase; geranylgeranyl-diphosphate:isopentenyl-diphosphate transtransferase (adding 1 isopentenyl unit); geranylgeranyltranstransferase; trans-pentaprenyltransferase): Isopentenyldiphosphate + Geranylgeranyl diphosphate = PPi + H+ + pendp
- ModelSEED rxn28050 (geranylfarnesyl diphosphate synthase; (all-E) geranylfarnesyl diphosphate synthase; FGPP synthase; Fgs; GFPS; RXN-8813.r; geranylgeranyl-diphosphate:isopentenyl-diphosphate transtransferase; geranylgeranyl-diphosphate:isopentenyl-diphosphate transtransferase (adding 1 isopentenyl unit); geranylgeranyltranstransferase; trans-pentaprenyltransferase): Isopentenyldiphosphate + Geranylgeranyl diphosphate = PPi + H+ + pendp
